MNXR118597: soyasapogenol glucuronosyltransferase

Reaction: UDP (MNXM1102128) + H(+) (MNXM1) + soyasapogenol E 3-O-beta-D-glucuronate (MNXM7780) = UDP-alpha-D-glucuronate (MNXM1104890) + soyasapogenol E (MNXM739133)
Mass and charge balanced.
EC numbers: 2.4.1.262 (soyasapogenol glucuronosyltransferase)

The same reaction in each source database:
- MetaCyc RXN-14288: UDP-alpha-D-glucuronate + soyasapogenol E => soyasapogenol E 3-O-beta-glucuronate + UDP + H+
- Rhea 31483: soyasapogenol E + UDP-alpha-D-glucuronate = soyasapogenol E 3-O-beta-D-glucuronate + UDP + H(+)
- ModelSEED rxn45284: UDPglucuronate + Soyasapogenol E = UDP + soyasapogenol E 3-O-beta-glucuronate
